EC 6.1.1.17: glutamate-tRNA ligase (BRENDA) (part 4 of 6)
Reaction: ATP + L-glutamate + tRNAGlu = AMP + diphosphate + L-glutamyl-tRNAGlu

kcat:
- activity with diverse modified forms of tRNAAsp and tRNAGlu; Escherichia coli [Sekine 1999]
- diverse tRNAGlu mutants; Escherichia coli [Madore 1999]
- turnover numbers of wild-type and mutant enzymes; Thermus thermophilus [Nureki 1995]
- 0.0058 s-1 for tRNAGlu (wild-type); Escherichia coli [Saha 2009]
- 0.006 s-1 for tRNAGln(UUG) (wild type enzyme, pH and temperature not specified in the publication); Methanothermobacter thermautotrophicus [O'Donoghue 2011]
- 0.016 s-1 for tRNAGlu (in presence of the GluRS-Arc1p complex); Saccharomyces cerevisiae [Graindorge 2005]
- 0.04 s-1 for tRNAGlu (wild type enzyme, pH and temperature not specified in the publication); Methanothermobacter thermautotrophicus [O'Donoghue 2011]
- 0.041 s-1 for tRNAGln(CUG) (wild type enzyme, pH and temperature not specified in the publication); Methanothermobacter thermautotrophicus [O'Donoghue 2011]
- 0.18 s-1 for tRNAGlu mutant C36G (recombinant wild-type enzyme, 65°C); Thermus thermophilus [Sekine 2001]
- 0.272 s-1 for ATP (pH 7.3, 37°C); Mycobacterium tuberculosis [Paravisi 2009]
- 0.3 s-1 for tRNAGlu; Escherichia coli [Lapointe 1972c]
- 0.31 s-1 for tRNAGlu; Homo sapiens [Nagao 2009]
- 0.408 s-1 for tRNAGlu (pH 7.3, 37°C); Mycobacterium tuberculosis [Paravisi 2009]
- 0.42 s-1 for tRNAGln (in 100 mM HEPES-KOH, pH 7.2, 30 mM KOH, 12 mM MgCl2, 2 mM dithiothreitol, at 37°C); Plasmodium falciparum [Mailu 2013]
- 0.43 s-1 for tRNAGlu (in 100 mM HEPES-KOH, pH 7.2, 30 mM KOH, 12 mM MgCl2, 2 mM dithiothreitol, at 37°C); Plasmodium falciparum [Mailu 2013]
- 0.8 s-1 for GlutRNA; Escherichia coli [Lapointe 1985]
- 0.8 s-1 for tRNAGlu (pH 7.5, 37°C); Pseudomonas aeruginosa [Hu 2015]
- 0.95 s-1 for tRNAGln; Homo sapiens [Nagao 2009]
- 1.18 s-1 for ATP (in 100 mM HEPES-KOH, pH 7.2, 30 mM KOH, 12 mM MgCl2, 2 mM dithiothreitol, at 37°C); Plasmodium falciparum [Mailu 2013]
- 1.39 s-1 for L-glutamate (in 100 mM HEPES-KOH, pH 7.2, 30 mM KOH, 12 mM MgCl2, 2 mM dithiothreitol, at 37°C); Plasmodium falciparum [Mailu 2013]
- 1.4 s-1 for tRNAGlu mutant C36G (recombinant mutant enzyme R358Q, 65°C); Thermus thermophilus [Sekine 2001]
- 1.5 s-1 for L-glutamate (pH and temperature not specified in the publication); Saccharomyces cerevisiae [Hadd 2014]
- 1.5 s-1 for tRNAGlu (pH and temperature not specified in the publication); Saccharomyces cerevisiae [Hadd 2014]
- 1.5 s-1 for wild type tRNAGlu (recombinant mutant enzyme R358Q, 65°C); Thermus thermophilus [Sekine 2001]
- 2.1 s-1 for wild type tRNAGlu (recombinant wild-type enzyme, 65°C); Thermus thermophilus [Sekine 2001]
- 2.11 s-1 for tRNAGln (in the presence of diphosphatase, in 100 mM HEPES-KOH, pH 7.2, 30 mM KOH, 12 mM MgCl2, 2 mM dithiothreitol, at 37°C); Plasmodium falciparum [Mailu 2013]
- 2.15 s-1 for L-glutamate (pH 7.3, 37°C); Mycobacterium tuberculosis [Paravisi 2009]
- 2.2 s-1 for ATP; Escherichia coli [Dubois 2004]
- 2.2 s-1 for Glu; Escherichia coli [Dubois 2004]
- 3 s-1 for tRNAGlu (wild-type tRNA substrate, pH 7.2, 37°C); Escherichia coli [Sekine 1999]
- 3.4 s-1 for tRNAGlu; Escherichia coli [Kern 1979a]
- 3.61 s-1 for tRNAGlu (in the presence of diphosphatase, in 100 mM HEPES-KOH, pH 7.2, 30 mM KOH, 12 mM MgCl2, 2 mM dithiothreitol, at 37°C); Plasmodium falciparum [Mailu 2013]

kcat/KM:
- 0.824 mM-1 s-1 for L-glutamate (pH and temperature not specified in the publication); Saccharomyces cerevisiae [Hadd 2014]
- 1 mM-1 s-1 for tRNAGln(UUG) (wild type enzyme, pH and temperature not specified in the publication); Methanothermobacter thermautotrophicus [O'Donoghue 2011]
- 10 mM-1 s-1 for tRNAGlu (wild type enzyme, pH and temperature not specified in the publication); Methanothermobacter thermautotrophicus [O'Donoghue 2011]
- 112700 mM-1 s-1 for tRNAGlu (in the presence of diphosphatase, in 100 mM HEPES-KOH, pH 7.2, 30 mM KOH, 12 mM MgCl2, 2 mM dithiothreitol, at 37°C); Plasmodium falciparum [Mailu 2013]
- 1148 mM-1 s-1 for tRNAGlu; Homo sapiens [Nagao 2009]
- 1176.5 mM-1 s-1 for tRNAGlu (pH 7.5, 37°C); Pseudomonas aeruginosa [Hu 2015]
- 1250 mM-1 s-1 for tRNAGlu (pH and temperature not specified in the publication); Saccharomyces cerevisiae [Hadd 2014]
- 23170 mM-1 s-1 for tRNAGln (in the presence of diphosphatase, in 100 mM HEPES-KOH, pH 7.2, 30 mM KOH, 12 mM MgCl2, 2 mM dithiothreitol, at 37°C); Plasmodium falciparum [Mailu 2013]
- 310 mM-1 s-1 for tRNAGln(CUG) (wild type enzyme, pH and temperature not specified in the publication); Methanothermobacter thermautotrophicus [O'Donoghue 2011]
- 5430 mM-1 s-1 for tRNAGln (in 100 mM HEPES-KOH, pH 7.2, 30 mM KOH, 12 mM MgCl2, 2 mM dithiothreitol, at 37°C); Plasmodium falciparum [Mailu 2013]
- 560 mM-1 s-1 for tRNAGln; Homo sapiens [Nagao 2009]
- 704 mM-1 s-1 for ATP (in 100 mM HEPES-KOH, pH 7.2, 30 mM KOH, 12 mM MgCl2, 2 mM dithiothreitol, at 37°C); Plasmodium falciparum [Mailu 2013]
- 8650 mM-1 s-1 for tRNAGlu (in 100 mM HEPES-KOH, pH 7.2, 30 mM KOH, 12 mM MgCl2, 2 mM dithiothreitol, at 37°C); Plasmodium falciparum [Mailu 2013]
- 990 mM-1 s-1 for L-glutamate (in 100 mM HEPES-KOH, pH 7.2, 30 mM KOH, 12 mM MgCl2, 2 mM dithiothreitol, at 37°C); Plasmodium falciparum [Mailu 2013]

Specific activity:
- glutamate and glutamine acceptor activity with wild-type and mutant tRNAGlns with native and recombinant enzyme, overview; Bacillus subtilis [Kim 1998]
- 0.008 µmol/min/mg; Chlamydomonas reinhardtii [Chen 1990]
- 0.0148 µmol/min/mg; Caesalpinia bondue [Lea 1972]
- 0.0263 µmol/min/mg; Vigna radiata var. radiata [Lea 1972]
- 0.036 µmol/min/mg (wheat germ enymes); Triticum aestivum [Ratinaud 1983]
- 0.0396 µmol/min/mg; Hemerocallis fulva [Lea 1972]
- 0.06 µmol/min/mg (chloroplastic enzyme); Triticum aestivum [Ratinaud 1983]
- 0.064 µmol/min/mg; Bacillus subtilis [Proulx 1985]
- 0.16 µmol/min/mg (purified recombinant enzyme expressed in Bacillus subtilis); Bacillus subtilis [Pelchat 1998]
- 0.79 µmol/min/mg (strain HRE-600); Escherichia coli [Lapointe 1985]
- 1.071 µmol/min/mg; Escherichia coli [Kern 1979a]
- 1.31 µmol/min/mg (overproducing strain HS7611); Escherichia coli [Lapointe 1985]
- 1.95 µmol/min/mg; Escherichia coli [Lin 1992]

Function:
- analysis of the contributions to aminoacylation efficiency made by the N-terminal Arc1p domain of Saccharomyces cerevisiae GluRS. tRNA recognition determinants in the acceptor arm, at the 3'-anticodon position and in the globular core, overview, overview; Saccharomyces cerevisiae [Hadd 2014]
- homology structure modeling using structures of GluRSs identified from Burkholderia thailandensis and Thermosynechococcus elongatus, Uniprot IDs Q2SX36 and Q8DLI5, respectively, as search template, molecular docking; Escherichia coli [Blais 2015]
- targets for oxidation-based inhibition are cysteines from a SWIM zinc-binding motif located in the tRNA acceptor helix-binding domain. Oxidation of the metal-binding site cysteine of GluRS1 significantly impaired catalysis. Also, binding of ATP or tRNA protects the distant cysteines of the SWIM motif; Acidithiobacillus ferrooxidans [Katz 2010]
- the enzyme is part of a multi-tRNA synthetase complex (MSC); Homo sapiens, Mus musculus [Lee 2016]
- evolution (many bacterial GluRS are capable of recognizing two tRNA substrates: tRNAGlu and tRNAGln, e.g. GluRS from such as Bacillus subtilis, Thermosynechococcus elongatus, and Mycobacterium tuberculosis. In bacteria such as Escherichia coli and Thermus thermophilus that possess glutaminyl-tRNA synthetase (GlnRS), the cognate aminoacylating enzyme for tRNAGln, GluRS exclusively glutamylates tRNAGlu. tRNA-GluRS interaction in bacteria is also associated with phylum-specific idiosyncrasies, structure-function analysis, overview); Escherichia coli [Chongdar 2014]
- evolution (the enzyme evolved by gene duplication in early eukaryotes from a nondiscriminating glutamyl-tRNAsynthetase (GluRSND, EC 6.1.1.24) that aminoacylates both tRNAGln and tRNAGlu with glutamate. This ancient GluRS also separately differentiated to exclude tRNAGln as a substrate, and the resulting discriminating GluRS and GlnRS further acquired additional protein domains assisting function in cis (the GlnRS N-terminal Yqey domain) or in trans (the Arc1p protein associating with GluRS), evolutionary modeling, detailed overview. These added domains are absent in contemporary bacterial GlnRS and GluRS. The eukaryote-specific protein domains substantially influence amino acid binding, tRNA binding and aminoacylation efficiency, but they play no role in either specific nucleotide readout or discrimination against noncognate tRNA. Eukaryotic tRNAGln and tRNAGlu recognition determinants are found in equivalent positions and aremutually exclusive to a significant degree, with key nucleotides located adjacent to portions of the protein structure that differentiated during the evolution of archaeal nondiscriminating GluRS to GlnRS. The added eukaryotic domains arose in response to distinctive selective pressures associated with the greater complexity of the eukaryotic translational apparatus. The affinity of GluRS for glutamate is significantly increased when Arc1p is not associated with the enzyme. GluRS and GlnRS are among just four aaRS families (the others are arginyl-tRNA synthetase and class I LysRS) that require the presence of tRNA for synthesis of the aminoacyl adenylate reaction intermediate. Each cytoplasmic GlxRS-tRNA pair has fully lost the ancestral nondiscriminating activity in the course of coevolution, and the more stringent specificities of Saccharomyces cerevisiae GlnRS and GluRS arise from the conserved catalytic portions of each enzyme); Saccharomyces cerevisiae [Hadd 2014]
- evolution (the structures of the active sites of bacterial and mammalian GluRSs differ significantly); Escherichia coli [Blais 2015]
- evolution (the tRNA binding site is less conserved than either the Glu or the ATP binding site. Certain amino acids, including Arg147, which interacts with the tRNAGlu C74 phosphate, and Asp44 and Arg47, which interact with the 2'-hydroxyl group of C75, as well as Tyr187 and Thr43, which interact with the adenosine base and the 5'-hydroxyl group of A76, are strictly conserved); Pseudomonas aeruginosa [Hu 2015]
- malfunction (EPRS-haploid (Eprs+/-) mice show enhanced viremia and inflammation and delayed viral clearance); Mus musculus [Lee 2016]
- metabolism (the sensitivity to oxidation of GluRS1 might provide a means to regulate tetrapyrrole and protein biosynthesis in response to extreme changes in both the redox and heme status of the cell via a single enzyme. The glutamate moiety of Glu-tRNAGlu is transformed to glutamate semialdehyde by the glutamyl-tRNA reductase and is subsequently transformed to 4-aminolevulinic acid, the universal precursor of tetrapyrroles, by the glutamate semialdehyde amidotransferase); Acidithiobacillus ferrooxidans [Katz 2010]
- metabolism (under conditions of stress, several MSC components, including EPRS, methionyl-tRNA synthetase (MRS), lysyl-tRNA synthetase (KRS), AIMP1 and AIMP2, are released from the complex through post-translational modifications to exert activities during non-translational events such as inflammation, cell metabolism, angiogenesis, and tumorigenesis. Phosphorylation is the critical regulatory mechanism that determines the non-translational function of ARSs in cells, overview); Homo sapiens, Mus musculus [Lee 2016]
- physiological function (cytoplasmic glutamyl tRNA synthetase gene ers1 is an Moc3 interacting element. Cell growth is moderately affected by cGluRS over-expression under de-repressed conditions. Over-expression of ers1 stimulates sexual differentiation); Schizosaccharomyces pombe [Paul 2009]
- physiological function (glutamyl-tRNA synthetase ERS1 maintains proper somatic cell organization and limits the overproliferation of male germ cells during early anther development. Ers1 mutant anthers exhibit overproliferation and disorganization of layer 2-derived cells, producing fused lobes and extra germ cells in early anthers. Mutant anthers accumulate amino acids, tricarboxylic acid cycle components and hydrogen peroxide. The function of ERS1 in ligating glutamate to tRNAGlu is enhanced by its cofactor ARC); Oryza sativa Japonica Group [Yang 2018]
- physiological function (in cells containing glutaminyl-tRNA synthetase, GlnRS, discriminating GluRS specifically aminoacylates tRNAGlu with glutamate. One of two GluRSs from the extremophile Acidithiobacillus ferrooxidans, is inactivated when intracellular heme is elevated suggesting a specific role for GluRS1 in the regulation of tetrapyrrole biosynthesis); Acidithiobacillus ferrooxidans [Katz 2010]
- physiological function (mechanism of translation control of enzyme EPRS involving increased translation initiation stringency during stress-induced eIF2alpha-P, facilitated ribosome bypass of upstream ORFs, allowing for increased translation of the EPRS coding region. The 5'-leader of the EPRS mRNA directs preferential translation. Although a portion of the ribosomes that translate uORF2 can reinitiate downstream, scanning ribosomes also bypass uORF2 because of its noncanonical UUG1 initiation codon and initiate translation at the downstream coding sequence. UUG1 and CUG2 are overall repressing elements in EPRS translation control. Model for EPRS translation control, overview); Mus musculus [Young 2016]
- physiological function (mitochondrial glutamyl tRNA synthetase gene ers2 is an Moc3 interacting element. Cell growth is severely affected by ers2 over-expression under de-repressed conditions. Under repressed conditions, the cells multiply quickly. In addition, cells over-expressing ers2 show higher mating efficiency than control); Schizosaccharomyces pombe [Paul 2009]
- physiological function (the multi-tRNA synthetase complex (MSC) component glutamyl-prolyl-tRNA synthetase (EPRS) switched its function following viral infection and exhibited potent antiviral activity. Infection-specific phosphorylation of EPRS at Ser990 induces its dissociation from the MSC, after which it is guided to the antiviral signaling pathway, where it interacts with PCBP2, a negative regulator of mitochondrial antiviral signaling protein (MAVS) that is critical for antiviral immunity. EPRS protects MAVS from PCBP2-mediated ubiquitination. The stimulus-inducible activation of MAVS by enzyme EPRS suggests an unexpected role for the MSC as a regulator of immune responses to viral infection. Phosphorylation of EPRS at Ser990 is the driving force that leads to the antiviral roles of EPRS in regulating MAVS); Mus musculus [Lee 2016]
- physiological function (the multi-tRNA synthetase complex (MSC) component glutamyl-prolyl-tRNA synthetase (EPRS) switched its function following viral infection and exhibited potent antiviral activity. Infection-specific phosphorylation of EPRS at a Ser induces its dissociation from the MSC, after which it is guided to the antiviral signaling pathway, where it interacts with PCBP2, a negative regulator of mitochondrial antiviral signaling protein (MAVS) that is critical for antiviral immunity. EPRS protects MAVS from PCBP2-mediated ubiquitination. The stimulus-inducible activation of MAVS by enzyme EPRS suggests an unexpected role for the MSC as a regulator of immune responses to viral infection. Phosphorylation of EPRS at a Ser is the driving force that leads to the antiviral roles of EPRS in regulating MAVS); Homo sapiens [Lee 2016]

Expression:
- construction of an anticodon-binding domain truncated GluRS catalytic domain and a chimeric protein, constructed from the catalytic domain of Escherichia coli GluRS and the anticodon-binding domain of glutaminyl-tRNA synthetase GlnRS. Both proteins discriminate against tRNAGln. In addition to the anticodon-binding domain, tRNAGln discriminatory elements may be present in the catalytic domain in Escherichia coli GluRS as well; Escherichia coli [Dasgupta 2009]
- down-regulated (UUG1 and CUG2 are overall repressing elements in EPRS translation control); Mus musculus [Young 2016]
- up-regulated (requirement for sensing by the immune system in the induction of EPRS expression during infection with an RNA virus); Homo sapiens [Lee 2016]
- up-regulated (requirement for sensing by the immune system in the induction of EPRS expression during infection with an RNA virus, VSV Indiana strain); Mus musculus [Lee 2016]
- up-regulated (the translation of the glutamyl-prolyl-tRNA synthetase gene EPRS is enhanced in response to phosphorylated eukaryotic initiation factor 2, eIF2alpha-P, mechanism of translation control involving increased translation initiation stringency during stress-induced eIF2alpha-P, facilitated ribosome bypass of upstream ORFs, allowing for increased translation of the EPRS coding region, overview. Both halofuginone and thapsigargin treatment result in a 2.5fold induction of EPRS expression); Mus musculus [Young 2016]

Localisation:
- apicoplast; Babesia bovis, Plasmodium falciparum [Pedroni 2012, Mailu 2013]
- cell surface; Streptococcus pneumoniae [Mizrachi Nebenzahl 2007]
- cell wall (the enzyme is surface-exposed); Streptococcus pneumoniae [Mizrachi Nebenzahl 2007]
- chloroplast; Chlamydomonas reinhardtii, Hordeum vulgare [Chen 1990, Willows 1995, Schön 1988]
- chloroplast (enzyme form GluRSC); Triticum aestivum [Ratinaud 1983, Thomes 1983]
- cytoplasm; Bos taurus, Saccharomyces cerevisiae, Schizosaccharomyces pombe, Homo sapiens, Mus musculus [Walker 1983, Simader 2006a, Simader 2006b, Paul 2009, Lee 2016]
- cytosol; Homo sapiens [Jia 2008]
- mitochondrion; Schizosaccharomyces pombe, Homo sapiens [Paul 2009, Nagao 2009]

Source tissue:
- anther (expression of ERS1 is specifically detectable in meristematic layer 2-derived cells of the early anther); Oryza sativa Japonica Group [Yang 2018]
- erythroleukemia cell; Mus musculus [Norcum 1989]
- fibroblast; Mus musculus [Young 2016]
- germ (2 enzyme forms: GluRSP and GluRSE); Triticum aestivum [Ratinaud 1983, Thomes 1983]
- HEK-293T cell; Homo sapiens [Lee 2016]
- leaf; Hemerocallis fulva [Lea 1972]
- liver; Bos taurus, Rattus norvegicus, Mus musculus [Walker 1983, Sivaram 1988, Bernier 2005]
- macrophage; Homo sapiens, Mus musculus [Lee 2016]
- MEF cell; Mus musculus [Young 2016]
- RAW-264.7 cell; Mus musculus [Lee 2016]
- reticulocyte; Oryctolagus cuniculus [Norcum 1999]
- seed; Vigna radiata var. radiata, Caesalpinia bondue [Lea 1972]
- U-937 cell; Homo sapiens [Jia 2008, Lee 2016]

Post-translational modification:
- GluRS is substrate of DsbA, a protein involved in the restoration of the reduced state of cysteines in proteins upon oxidation; Acidithiobacillus ferrooxidans [Levican 2007]
- lipoprotein high molecular weight aminoacyl-tRNA synthetase complex contains lipid. Delipidation does not affect the size or activity of the complex, but a variety of functional and structural properties of individual synthetases in the complex are altered: sensitivity to salts plus detergents, temperature inactivation, hydrophobicity, sensitivity to protease digestion; Rattus norvegicus [Sivaram 1988]
- phosphoprotein (infection-specific phosphorylation of EPRS at Ser990 induces its dissociation from the MSC, after which it is guided to the antiviral signaling pathway, where it interacts with PCBP2, a negative regulator of mitochondrial antiviral signaling protein (MAVS) that is critical for antiviral immunity); Mus musculus [Lee 2016]
- phosphoprotein (infection-specific phosphorylation of EPRS at a Ser induces its dissociation from the MSC, after which it is guided to the antiviral signaling pathway, where it interacts with PCBP2, a negative regulator of mitochondrial antiviral signaling protein (MAVS) that is critical for antiviral immunity); Homo sapiens [Lee 2016]

Variants:
- construction and expression in Escherichia coli of mutant forms of Escherichia coli tRNAGln2 and tRNAGln1 and of Bacillus subtilis tRNAGln; Bacillus subtilis [Kim 1998]
- construction and overexpression of tRNAGlu variants, the enzyme shows altered activity with the tRNA mutants, structural characterization; Escherichia coli [Madore 1999]
- construction of a chimeric glutamyl:glutaminyl-tRNA synthetase, cGluGlnRS, consisting of the catalytic domain of the GluRS and the anti-codon binding domain of the GlnRS. In contrast to the isolated GluRS catalytic domain, the chimeric mutant shows detectable glutamylation activity with Escherichia coli tRNAGlu and is capable of complementing a ts-GluRS strain at non-permissive temperatures. The GlnRS anticodon-binding domain in cGluGlnRS enhances kcat for glutamylation, interaction analysis, overview; Escherichia coli [Saha 2008]
- construction of constructed a chimaeric protein, cGluGlnRS, consisting of the catalytic domain, GluRS, and the anticodon binding domain of Escherichia coli GlnRS. cGluGlnRS shows detectable activity of glutamylation of Escherichia coli tRNAGlu and is capable of complementing an Escherichia coli temperature-sensitive GluRS strain at non-permissive temperatures. Both cGluGlnRS and N-terminal residues 1-314 of GluRS bind Escherichia coli tRNAglu with native GluRS-like affinity, suggesting that the anticodon-binding domain in cGluGlnRS enhances kcat for glutamylation. The kcat value of cGluGlnRS is approx. 500fold lower than that of GluRS, whereas the Km value is only moderately higher at the same solution conditions; Escherichia coli [Saha 2009]
- construction of truncated enzyme GluRS-N, comprising residues 1-197, 17-207 and 1-207; Saccharomyces cerevisiae [Simader 2006a]
- design of orthogonal tRNAs with sequences derived from archaeal tRNAs, 3 forms: 1. AQ(GU), i.e. archaeal glutaminyl with GU base pair at position 10-26, 2. AE(GU), i.e. archaeal glutamyl with GU base pair at position 10-28, 3. AE(GC), i.e. archaeal glutamyl with GC base pair at position 10-28; Saccharolobus solfataricus, Methanocaldococcus jannaschii, Archaeoglobus fulgidus, Pyrococcus horikoshii, Methanosarcina mazei, Aeropyrum pernix, Methanococcus thermoautotrophicum [Santoro 2003]
- generation of pZBD-chimeras of Ec-GluRS, four chimeric versions with partly replaced zinc-binding motif, pZBD. In the first chimera [Ec(Te)-GluRS], the pZBD of Ec-GluRS is replaced by the corresponding pZBD from Thermosynechococcus elongatus GluRS (Te-GluRS) whose structure is devoid of a bound Zn2+ despite containing the modified ZB-motif CxCxnYx3H. In the second chimera [Ec(EQRS)-GluRS] the pZBD of Ec-GluRS is replaced by the corresponding pZBD from Escherichia coli Glu-QRS (Ec-EQRS) whose zinc-bound structure contains the ZB-motif CxCxnYx3C. In the third chimera [Ec(Bt)-GluRS], the pZBD of Ec-GluRS is replaced by a 19-residue stretch from the pZBD of Bt-GluRS which contains a disrupted zinc binding motif CxMx20Yx3W and whose structure is devoid of a bound Zn2+ ion. The 19-residue stretch starts from the residue preceding the fourth zinc-co-ordinating cysteine residue in Ec-GluRS and continues until the last beta-strand of the pZBD fold. The overall secondary structure and compactness of wild-type Ec-GluRS remains unaltered in the chimeric constructs. The association of GluRS with tRNAGlu but not with ATP is sensitive to pZBD perturbations. Except for Ec(Bt)-GluRS, all pZBD-chimeras show 100fold or more reduced catalytic efficiency and contain zinc. Natively zinc-bound Ec-GluRS does not require zinc to be active; Escherichia coli [Chongdar 2015]
- mutant enzymes with higher Km and lower turnover numbers; Thermus thermophilus [Nureki 1995]
- protein is not toxic when overproduced in Escherichia coli cells indicating that it does not catalyze the mischarging of Escherichia coli tRNAGln with l-Glu and that GluRS /tRNAGln recognition is species specific; Mycobacterium tuberculosis [Paravisi 2009]
- siRNA-mediated enzyme knockout in HEK-293T cells. Cells in which EPRS is knocked down show considerable attenuation of the production of antiviral cytokines (IFN-beta and interleukin-6) following viral infection or treatment with the synthetic double-stranded RNA poly(I:C). Activation of the interferon-related signaling molecules IRF3 and STAT1 is significantly lower in cells in which EPRS is knocked down than in their EPRS-sufficient counterparts; Homo sapiens [Lee 2016]
- siRNA-mediated enzyme knockout in RAW-264.7 cells. Activation of the interferon-related signaling molecules IRF3 and STAT1 is significantly lower in cells in which EPRS is knocked down than in their EPRS-sufficient counterparts . RAW-264.7 cells stably overexpressing EPRS show significantly less viral replication and more production of IFN-beta and interleukin-6 following infection with PR8 or VSV than those of their counterparts with basal expression of EPRS; Mus musculus [Lee 2016]
- transfection of MEF cells with the PTK-EPRS-Luc reporter followed by either halofuginone treatment or no treatment; Mus musculus [Young 2016]
- H129Q (mutants encoding GluRS variants altered in the 98C-138C segment. Thermosensitive mutants H129Q, H131Q, H132Q and C138S. Mutants without glutamyl-tRNA synthetase activity: C100S, C125S. In the mutants C98S and H127Q the activity is 10fold lower than in cells overproducing the wild-type enzyme or the variants H129Q, H131Q, H132Q, and C138S); Escherichia coli [Liu 1995]
- K236E/E328A (by mapping crystal contacts of the homologous GluRS from Bacillus thailandensis, PDB ID 4g6z, onto the Escherichia coli GluRS sequence, two surface residues are identified that might be hindering crystallization attempts. Accordingly, these two residues are mutated and crystallization of the double mutant is attempted); Escherichia coli [Chongdar 2014]
- Q373R (substrate specificity restricted to tRNAGlu compared to the wild-type which also accepts tRNAGln); Bacillus subtilis [Nunez 2004]
- R358Q (site-directed mutagenesis, exchange of the Arg residue results in a mutant that no longer discriminates between tRNAGlu and tRNAGln anticodons YUC and YUG, respectively); Thermus thermophilus [Sekine 2001]
- S990A (site-directed mutagenesis, the mutant is unable to rescue virus-infected cells); Homo sapiens, Mus musculus [Lee 2016]
- S990D (site-directed mutagenesis, the mutation markedly inhibits viral replication in cells); Homo sapiens, Mus musculus [Lee 2016]

References:
[Walker 1983] Walker, E.J.; Treacy, G.B.; Jeffrey, P.D. Molecular weights of mitochondrial and cytoplasmic aminoacyl-tRNA synthetases of beef liver and their complexes (1983), Biochemistry, 22, 1934-1941.
[Norcum 1989] Norcum, M.T. Isolation and electron microscopic characterization of the high molecular mass aminoacyl-tRNA synthetase complex from murine erythroleukemia cells (1989), J. Biol. Chem., 264, 15043-15051.
[Sivaram 1988] Sivaram, P.; Vellekamp, G.; Deutscher, M.P. A role for lipids in the functional and structural properties of the rat liver aminoacyl-tRNA synthetase complex (1988), J. Biol. Chem., 263, 18891-18896.
[Chen 1990] Chen, M.W.; Jahn, D.; Schon, A.; O'Neill, G.P.O.; Söll, D. Purification and characterization of Chlamydomonas reinhardtii chloroplast glutamyl-tRNA synthetase, a natural misacylating enzyme (1990), J. Biol. Chem., 265, 4054-4057.
[Lin 1992] Lin, S.X.; Brisson, A.; Liu, J.; Roy, P.H.; Lapointe, J. Higher specific activity of the Escherichia coli glutamyl-tRNA synthetase purified to homogeneity by a six-hour procedure (1992), Protein Expr. Purif., 3, 71-74.
[Willows 1995] Willows, R.D.; Kannangara, C.G.; Pontoppidan, B. Nucleotides of tRNA(Glu) involved in recognition by barley chloroplast glutamyl-tRNA synthetase and glutamyl-tRNA reductase (1995), Biochim. Biophys. Acta, 1263, 228-234.
[Liu 1995] Liu, J.; Gagnon, Y.; Gauthier, J.; Furenlid, L.; L'Heureux, P.J.; Auger, M.; Nureki, O.; Yokoyama, S.; Lapointe, J. The zinc-binding site of Escherichia coli glutamyl-tRNA synthetase is located in the acceptor-binding domain (1995), J. Biol. Chem., 270, 15162-15169.
[Nureki 1995] Nureki, O.; Vassylyev, D.G.; Katayanagi, K.; Shimizu, T.; Sekine, S.i.; Kigawa, T.; Miyazawa, T.; Yokoyama, S.; Morikawa, K. Architectures of class-defining and specific domains of glutamyl-tRNA synthetase (1995), Science, 267, 1958-1965.
[Lapointe 1972c] Lapointe, J.; Soll, D. Glutamyl transfer ribonucleic acid synthetase of Escherichia coli (1972), J. Biol. Chem., 247, 4982-4985.
[Lea 1972] Lea, P.J.; Fowden, L. Stereospecificity of glutamyl-tRNA synthetase isolated from higher plants (1972), Phytochemistry, 11, 2129-2138.
[Kern 1979a] Kern, D.; Potier, S.; Boulanger, Y.; Lapointe, J. The Monomeric glutamyl-tRNA synthetase of Escherichia coli. Purification and relation between its structural and catalytic properties (1979), J. Biol. Chem., 254, 518-524.
[Ratinaud 1983] Ratinaud, M.H.; Thomes, J.C.; Julien, R. Glutamyl-tRNA synthetases from wheat. Isolation and characterization of three dimeric enzymes (1983), Eur. J. Biochem., 135, 471-477.
[Thomes 1983] Thomes, J.C.; Ratinaud, M.H.; Julien, R. Dimeric glutamyl-tRNA synthetases from wheat. Kinetic properties and functional structures (1983), Eur. J. Biochem., 135, 479-484.
[Lapointe 1985] Lapointe, J.; Levasseur, S.; Kern, D. Glutamyl-tRNA synthetase from Escherichia coli (1985), Methods Enzymol., 113, 42-49.
[Proulx 1985] Proulx, M.; Lapointe, J. Purification of glutamyl-tRNA synthetase from Bacillus subtilis (1985), Methods Enzymol., 113, 50-54.
[Schön 1988] Schön, A.; Söll, D. tRNA specificity of a mischarging aminoacyl-tRNA synthetase: glutamyl-tRNA synthetase from barley chloroplasts (1988), FEBS Lett., 228, 241-244.
[Kim 1998] Kim, S.I.; Soll, D. Major identity element of glutamine tRNAs from Bacillus subtilis and Escherichia coli in the reaction with B. subtilis glutamyl-tRNA synthetase (1998), Mol. Cells, 8, 459-465.
[Pelchat 1998] Pelchat, M.; Lacoste, L.; Yang, F.; Lapointe, J. Overproduction of the Bacillus subtilis glutamyl-tRNA synthetase in its host and its toxicity to Escherichia coli (1998), Can. J. Microbiol., 44, 378-381.
[Sekine 1999] Sekine, S.I.; Nureki, O.; Tateno, M.; Yokoyama, S. The identity determinants required for the discrimination between tRNAGlu and tRNAAsp by glutamyl-tRNA synthetase from Escherichia coli (1999), Eur. J. Biochem., 261, 354-360.
[Madore 1999] Madore, E.; Florentz, C.; Giege, R.; Sekine, S.; Yokoyama, S.; Lapointe, J. Effect of modified nucleotides on Escherichia coli tRNAGlu structure and on its aminoacylation by glutamyl-tRNA synthetase. Predominant and distinct roles of the mnm5 and s2 modifications of U34 (1999), Eur. J. Biochem., 266, 1128-1135.
[Nunez 2004] Nunez, H.; Lefimil, C.; Min, B.; Soll, D.; Orellana, O. In vivo formation of glutamyl-tRNA(Gln) in Escherichia coli by heterologous glutamyl-tRNA synthetases (2004), FEBS Lett., 557, 133-135.
[Norcum 1999] Norcum, M.T.; Dignam, J.D. Immunoelectron microscopic localization of glutamyl-/prolyl-tRNA synthetase within the eukaryotic multisynthetase complex (1999), J. Biol. Chem., 274, 12205-12208.
[Sekine 2001] Sekine, S.; Nureki, O.; Shimada, A.; Vassylyev, D.G.; Yokoyama, S. Structural basis for anticodon recognition by discriminating glutamyl-tRNA synthetase (2001), Nat. Struct. Biol., 8, 203-206.
[Santoro 2003] Santoro, S.W.; Anderson, J.C.; Lakshman, V.; Schultz, P.G. An archaebacteria-derived glutamyl-tRNA synthetase and tRNA pair for unnatural amino acid mutagenesis of proteins in Escherichia coli (2003), Nucleic Acids Res., 31, 6700-6709.
[Graindorge 2005] Graindorge, J.S.; Senger, B.; Tritch, D.; Simos, G.; Fasiolo, F. Role of Arc1p in the modulation of yeast glutamyl-tRNA synthetase activity (2005), Biochemistry, 44, 1344-1352.
[Bernier 2005] Bernier, S.; Dubois, D.Y.; Habegger-Polomat, C.; Gagnon, L.P.; Lapointe, J.; Chenevert, R. Glutamylsulfamoyladenosine and pyroglutamylsulfamoyladenosine are competitive inhibitors of E. coli glutamyl-tRNA synthetase (2005), J. Enzyme Inhib. Med. Chem., 20, 61-67.
[Dubois 2004] Dubois, D.Y.; Blaise, M.; Becker, H.D.; Campanacci, V.; Keith, G.; Giege, R.; Cambillau, C.; Lapointe, J.; Kern, D. An aminoacyl-tRNA synthetase-like protein encoded by the Escherichia coli yadB gene glutamylates specifically tRNAAsp (2004), Proc. Natl. Acad. Sci. USA, 101, 7530-7535.
[Simader 2006a] Simader, H.; Hothorn, M.; Suck, D. Structures of the interacting domains from yeast glutamyl-tRNA synthetase and tRNA-aminoacylation and nuclear-export cofactor Arc1p reveal a novel function for an old fold (2006), Acta Crystallogr. Sect. D, 62, 1510-1519.
[Mizrachi Nebenzahl 2007] Mizrachi Nebenzahl, Y.; Bernstein, A.; Portnoi, M.; Shagan, M.; Rom, S.; Porgador, A.; Dagan, R. Streptococcus pneumoniae surface-exposed glutamyl tRNA synthetase, a putative adhesin, is able to induce a partially protective immune response in mice (2007), J. Infect. Dis., 196, 945-953.
[Simader 2006b] Simader, H.; Hothorn, M.; Koehler, C.; Basquin, J.; Simos, G.; Suck, D. Structural basis of yeast aminoacyl-tRNA synthetase complex formation revealed by crystal structures of two binary sub-complexes (2006), Nucleic Acids Res., 34, 3968-3979.
[Levican 2007] Levican, G.; Katz, A.; de Armas, M.; Nunez, H.; Orellana, O. Regulation of a glutamyl-tRNA synthetase by the heme status (2007), Proc. Natl. Acad. Sci. USA, 104, 3135-3140.
[Saha 2008] Saha, R.; Dasgupta, S.; Basu, G.; Roy, S. A chimeric glutamyl: glutaminyl-tRNA synthetase: implications for evolution (2008), Biochem. J., 15, 449-455.
[Jia 2008] Jia, J.; Arif, A.; Ray, P.S.; Fox, P.L. WHEP domains direct noncanonical function of glutamyl-prolyl tRNA synthetase in translational control of gene expression (2008), Mol. Cell, 29, 679-690.
[Saha 2009] Saha, R.; Dasgupta, S.; Basu, G.; Roy, S. A chimaeric glutamyl:glutaminyl-tRNA synthetase: Implications for evolution (2009), Biochem. J., 417, 449-455.
[Paul 2009] Paul, S.K.; Goldar, M.M.; Yakura, M.; Oowatari, Y.; Kawamukai, M. Glutamyl tRNA synthetases and glutamic acid induce sexual differentiation of Schizosaccharomyces pombe (2009), Biosci. Biotechnol. Biochem., 73, 1339-1347.
[Paravisi 2009] Paravisi, S.; Fumagalli, G.; Riva, M.; Morandi, P.; Morosi, R.; Konarev, P.V.; Petoukhov, M.V.; Bernier, S.; Chenevert, R.; Svergun, D.I.; Curti, B.; Vanoni, M.A. Kinetic and mechanistic characterization of Mycobacterium tuberculosis glutamyl-tRNA synthetase and determination of its oligomeric structure in solution (2009), FEBS J., 276, 1398-1417.
[Dasgupta 2009] Dasgupta, S.; Saha, R.; Dey, C.; Banerjee, R.; Roy, S.; Basu, G. The role of the catalytic domain of E. coli GluRS in tRNAGln discrimination (2009), FEBS Lett., 583, 2114-2120.
[Nagao 2009] Nagao, A.; Suzuki, T.; Katoh, T.; Sakaguchi, Y.; Suzuki, T. Biogenesis of glutaminyl-mt tRNAGln in human mitochondria (2009), Proc. Natl. Acad. Sci. USA, 106, 16209-16214.
[Katz 2010] Katz, A.; Banerjee, R.; de Armas, M.; Ibba, M.; Orellana, O. Redox status affects the catalytic activity of glutamyl-tRNA synthetase (2010), Biochem. Biophys. Res. Commun., 398, 51-55.
[Pedroni 2012] Pedroni, M.J.; Luu, T.N.; Lau, A.O. Babesia bovis: a bipartite signal directs the glutamyl-tRNA synthetase to the apicoplast (2012), Exp. Parasitol., 131, 261-266.
[Mailu 2013] Mailu, B.M.; Ramasamay, G.; Mudeppa, D.G.; Li, L.; Lindner, S.E.; Peterson, M.J.; DeRocher, A.E.; Kappe, S.H.; Rathod, P.K.; Gardner, M.J. A nondiscriminating glutamyl-tRNA synthetase in the Plasmodium apicoplast: the first enzyme in an indirect aminoacylation pathway (2013), J. Biol. Chem., 288, 32539-32552.
[O'Donoghue 2011] O'Donoghue, P.; Sheppard, K.; Nureki, O.; Soell, D. Rational design of an evolutionary precursor of glutaminyl-tRNA synthetase (2011), Proc. Natl. Acad. Sci. USA, 108, 20485-20490.
[Chongdar 2014] Chongdar, N.; Dasgupta, S.; Datta, A.B.; Basu, G. Preliminary X-ray crystallographic analysis of an engineered glutamyl-tRNA synthetase from Escherichia coli (2014), Acta Crystallogr. Sect. F, 70, 922-927 .
[Chongdar 2015] Chongdar, N.; Dasgupta, S.; Datta, A.B.; Basu, G. Dispensability of zinc and the putative zinc-binding domain in bacterial glutamyl-tRNA synthetase (2015), Biosci. Rep., 35, e00184 .
[Young 2016] Young, S.K.; Baird, T.D.; Wek, R.C. Translation regulation of the glutamyl-prolyl-tRNA synthetase gene EPRS through bypass of upstream open reading frames with noncanonical initiation codons (2016), J. Biol. Chem., 291, 10824-10835 .
[Hu 2015] Hu, Y.; Guerrero, E.; Keniry, M.; Manrrique, J.; Bullard, J.M. Identification of chemical compounds that inhibit the function of glutamyl-tRNA synthetase from Pseudomonas aeruginosa (2015), J. Biomol. Screen., 20, 1160-1170 .
[Hadd 2014] Hadd, A.; Perona, J.J. Coevolution of specificity determinants in eukaryotic glutamyl- and glutaminyl-tRNA synthetases (2014), J. Mol. Biol., 426, 3619-3633 .
[Lee 2016] Lee, E.Y.; Lee, H.C.; Kim, H.K.; Jang, S.Y.; Park, S.J.; Kim, Y.H.; Kim, J.H.; Hwang, J.; Kim, J.H.; Kim, T.H.; Arif, A.; Kim, S.Y.; Choi, Y.K.; Lee, C.; Lee, C.H.; Jung, J.U.; Fox, P.L.; Kim, S.; Lee, J.S.; Kim, M.H. Infection-specific phosphorylation of glutamyl-prolyl tRNA synthetase induces antiviral immunity (2016), Nat. Immunol., 17, 1252-1262 .
[Blais 2015] Blais, S.P.; Kornblatt, J.A.; Barbeau, X.; Bonnaure, G.; Laguee, P.; Chenevert, R.; Lapointe, J. tRNAGlu increases the affinity of glutamyl-tRNA synthetase for its inhibitor glutamyl-sulfamoyl-adenosine, an analogue of the aminoacylation reaction intermediate glutamyl-AMP mechanistic and evolutionary implications (2015), PLoS ONE, 10, e0121043 .
[Yang 2018] Yang, X.; Li, G.; Tian, Y.; Song, Y.; Liang, W.; Zhang, D. A rice glutamyl-tRNA synthetase modulates early anther cell division and patterning (2018), Plant Physiol., 177, 728-744.